GMP biosynthesis via salvage pathway in Salmonella dublin (strain CT_02021853)

Class: Purine metabolism

Sub-pathway: GMP from guanine
Step 1 of 1: Xanthine-guanine phosphoribosyltransferase, gene gpt (SeD_A0347), UniProt B5FJW9, EC 2.4.2.-, 2.4.2.22
  guanine + 5-phospho-alpha-D-ribose 1-diphosphate => GMP + diphosphate [RHEA:25424]
  xanthine + 5-phospho-alpha-D-ribose 1-diphosphate => XMP + diphosphate [RHEA:10800]
  hypoxanthine + 5-phospho-alpha-D-ribose 1-diphosphate => IMP + diphosphate [RHEA:17973]
  Cofactors: Mg(2+)
  Location: Cell inner membrane; Peripheral membrane protein
  Evidence for the pathway: by sequence model
